PTGER4
Organism: Homo sapiens
Protein name: Prostaglandin E2 receptor EP4 subtype

Ligands in cell-cell communication lists:
- SPP1 (Osteopontin): listed by CellPhoneDB (via LIANA), CellTalkDB, LIANA consensus; PMID 32103204
- PTGES (Prostaglandin E synthase): listed by OmniPath ligrecextra, Pavlicev 2017; PMID 34949672, 21508345
- PTGES2 (Prostaglandin E synthase 2): listed by OmniPath ligrecextra, Pavlicev 2017; PMID 34949672, 21508345
- PTGES3 (Prostaglandin E synthase 3): listed by OmniPath ligrecextra, Pavlicev 2017; PMID 34949672, 21508345
- Prostaglandin D2: listed by MEBOCOST, MetaLinksDB; metabolite receptor; metabolite activation
- Prostaglandin E2: listed by MEBOCOST, MetaLinksDB; metabolite receptor; metabolite activation; metabolite binding; score 999; PMID 33129574
- (-)-Morphine: listed by MetaLinksDB; metabolite pred_bind; score 498; metabolite binding
- 13,14-Dihydro PGE1: listed by MetaLinksDB; metabolite activation; metabolite binding; score 800
- 2-Arachidonyl Glycerol ether: listed by MetaLinksDB; metabolite binding; score 205
- ADCYAP1 (Pituitary adenylate cyclase-activating polypeptide): listed by NicheNet v1; predicted
- ADM (Pro-adrenomedullin): listed by NicheNet v1; predicted
- ADM2 (Protein ADM2): listed by NicheNet v1; predicted
- AVP (Vasopressin-neurophysin 2-copeptin): listed by NicheNet v1; predicted
- Acetaldehyde: listed by MetaLinksDB; metabolite binding; score 322
- Adenosine: listed by MetaLinksDB; metabolite binding; score 933
- Alfentanil: listed by MetaLinksDB; metabolite binding; score 273
- Amitriptyline: listed by MetaLinksDB; metabolite binding; score 286
- Amoxapine: listed by MetaLinksDB; metabolite binding; score 214
- Amphetamine: listed by MetaLinksDB; metabolite binding; score 275
- Anandamide: listed by MetaLinksDB; metabolite binding; score 211
- CALCA (Calcitonin gene-related peptide 1): listed by NicheNet v1; predicted
- CALCB (Calcitonin gene-related peptide 2): listed by NicheNet v1; predicted
- CGA (Glycoprotein hormones alpha chain): listed by NicheNet v1; predicted
- CRH (Corticotropin-releasing hormone): listed by NicheNet v1; predicted
- Carvedilol: listed by MetaLinksDB; metabolite binding; score 274
- Chlorpromazine: listed by MetaLinksDB; metabolite binding; score 267
- Ciprofloxacin: listed by MetaLinksDB; metabolite binding; score 282
- Clenbuterol: listed by MetaLinksDB; metabolite binding; score 276
- Cyclohexylamine: listed by MetaLinksDB; metabolite binding; score 307
- D-Mannose: listed by MetaLinksDB; metabolite binding; score 322
- Desipramine: listed by MetaLinksDB; metabolite binding; score 280
- Dopamine: listed by MetaLinksDB; metabolite binding; score 925
- FSHB (Follitropin subunit beta): listed by NicheNet v1; predicted
- GCG (Pro-glucagon): listed by NicheNet v1; predicted
- GHRH (Somatoliberin): listed by NicheNet v1; predicted
- GIP (Gastric inhibitory polypeptide): listed by NicheNet v1; predicted
- Glycine: listed by MetaLinksDB; metabolite binding; score 283
- Histamine: listed by MetaLinksDB; metabolite binding; score 942; metabolite activation
- IAPP (Islet amyloid polypeptide): listed by NicheNet v1; predicted
- INSL3 (Insulin-like 3): listed by NicheNet v1; predicted
- Indomethacin: listed by MetaLinksDB; metabolite binding; score 806; metabolite inhibition
- LHB (Lutropin subunit beta): listed by NicheNet v1; predicted
- Misoprostol: listed by MetaLinksDB; metabolite binding; score 939; metabolite activation
- Norepinephrine: listed by MetaLinksDB; metabolite binding; score 922
- Nortriptyline: listed by MetaLinksDB; metabolite binding; score 286
- Oxymetazoline: listed by MetaLinksDB; metabolite binding; score 270
- PA(16:0/16:0): listed by MetaLinksDB; metabolite binding; score 322
- PE(16:0/16:0): listed by MetaLinksDB; metabolite binding; score 322
- PGE2 (made or released through PTGES): listed by CellChatDB v2; Prostaglandin signalling; non-protein signaling; PMID 34949672, 21508345
- PGE2 (made or released through PTGES2): listed by CellChatDB v2; Prostaglandin signalling; non-protein signaling; PMID 34949672, 21508345
- PGE2 (made or released through PTGES3): listed by CellChatDB v2; Prostaglandin signalling; non-protein signaling; PMID 34949672, 21508345
- POMC (Pro-opiomelanocortin): listed by NicheNet v1; predicted
- PTGDS (Prostaglandin-H2 D-isomerase): listed by Pavlicev 2017
- PTGIS (Prostacyclin synthase): listed by Pavlicev 2017
- PTGS2 (Prostaglandin G/H synthase 2): listed by Pavlicev 2017
- PTH (Parathyroid hormone): listed by NicheNet v1; predicted
- PTHLH (Parathyroid hormone-related protein): listed by NicheNet v1; predicted
- Palmitic acid: listed by MetaLinksDB; metabolite binding; score 467; metabolite activation
- Polyoxyethylene 40 monostearate: listed by MetaLinksDB; metabolite binding; score 287
- Prazosin: listed by MetaLinksDB; metabolite binding; score 366
- Prostaglandin E1: listed by MetaLinksDB; metabolite activation; metabolite binding; score 821
- Prostaglandin I2: listed by MetaLinksDB; metabolite activation
- ProstaglandinE2 (made or released through PTGES): listed by CellPhoneDB v5; Signaling by Prostaglandin; ligand-receptor
- ProstaglandinE2 (made or released through PTGES2): listed by CellPhoneDB v5; Signaling by Prostaglandin; ligand-receptor
- ProstaglandinE2 (made or released through PTGES3): listed by CellPhoneDB v5; Signaling by Prostaglandin; ligand-receptor
- RLN1 (Prorelaxin H1): listed by NicheNet v1; predicted
- RLN2 (Prorelaxin H2): listed by NicheNet v1; predicted
- RLN3 (Relaxin-3): listed by NicheNet v1; predicted
- Retinal: listed by MetaLinksDB; metabolite binding; score 322
- SCT (Secretin): listed by NicheNet v1; predicted
- Serotonin: listed by MetaLinksDB; metabolite binding; score 928
- TSHB (Thyrotropin subunit beta): listed by NicheNet v1; predicted
- Tamsulosin: listed by MetaLinksDB; metabolite binding; score 325
- Thioproperazine: listed by MetaLinksDB; metabolite binding; score 275
- Thymidine: listed by MetaLinksDB; metabolite binding; score 279
- Trazodone: listed by MetaLinksDB; metabolite binding; score 209
- Trehalose: listed by MetaLinksDB; metabolite binding; score 322
- VIP (VIP peptides): listed by NicheNet v1; predicted
- Valsartan: listed by MetaLinksDB; metabolite binding; score 417; metabolite activation
- beta-Ionone: listed by MetaLinksDB; metabolite binding; score 322